Text mining of the figure suggests these Homo sapiens genes: ACE2, IL1B, MAF, CAT, KEAP1, NLRP3
Text mining of the figure suggests these Mus musculus genes: Ace2, Nfe2l2, Maf, 106821731, Cat, Keap1, Nlrp3, Hif1a

Caption: Ozone antiviral intracellular mechanism. The 4-HNE formed following ozone (O2-O3) treatment interacts in the cytoplasm directly with the nuclear factor erythroid 2-related factor 2 (Nrf-2), which freed from inhibition with the Kelch-like ECH-associated protein 1 (Keap-1), inhibits the activity of the nuclear factor kappa-light-chain-enhancer of activated B cells (NF-kβ) also after its translocation into the nucleus. Here, Nrf-2 acts as a second messenger binding to the musculoaponeurotic fibrosarcoma transcription factor (MAF) and to the antioxidant responsive elements (ARE) regions. This process allows transcription of antioxidant enzymes such as superoxide dismutase (Sod), catalase (Cat), glutathione peroxidase (Gpx), glutathione-S-transferase (GST), glutathione reductase (GR), and the system thioredoxin/thioredoxin reductase (Trx/TrxR), NADPH quinone oxidoreductase 1 (NQO1), and hemeoxygenase (HO-1), all aimed at counteracting reactive oxygen (ROS) and nitrogen (RNS) species overproduction and restoring the physiological redox balance. The formation of the complex Nrf2/MAF/ARE also results in the inhibition of the transcription of pro-oxidant enzymes, such as cycloxygenase (COX) and the inducible isoform of the nitric oxide synthase (iNOS), or pro-inflammatory cytokines, such as IL-1β, IL-6, IL-8, and TNF-α. NQO1 is a detoxificant enzyme that protects cells from oxidative stress by lowering reactive oxidizing species, protecting DNA, proteins and lipids from hyperoxia damage. HO-1 synthesis is boosted by the 4-HNE-mediated increase of Nrf2 levels. HO-1 lowers oxidative stress by inhibiting the high level of expression of HIF-1α, a molecular O2 sensor which is activated during inflammation, and protecting epithelium damage from apoptosis and thrombosis by downregulating platelet activation. Through the activation of Nrf2, 4-HNE inhibits the activity of the inflammasome, a pro-inflammatory complex formed by the nucleotide-binding domain leucine-rich repeat and pyrin domain containing receptor 3 (NLRP3), the adaptor apoptosis-associated speck-like protein (ASC) and the caspase 1 effector protein. The inflammasome inhibition blocks the activation of caspase 1 and inflammatory interleukins, favoring in turn the anti-inflammatory cytokines production and consequently the downregulation of the apoptotic pathways. The IL-10 pathway anti-inflammatory response, stimulated by the ozone antioxidant reaction, contributes to the decrease of the thrombotic activity and prevents vascular injury.
Paper: Mechanisms of Action of Ozone Therapy in Emerging Viral Diseases: Immunomodulatory Effects and Therapeutic Advantages With Reference to SARS-CoV-2. Alessandra Cenci, et al. Front Microbiol. 2022;13:871645. PMC9069003, F3
Pathway figure: Action of Ozone Therapy in Emerging Viral Diseases: Immunomodulatory Effects and Therapeutic Advantages With Reference to SARS-CoV-2
